Organism: Homo sapiens

Regulation collected from pathway and interaction resources:
Binding partners, no direction known: POU5F1 [KEGG]; SLC22A3 [KEGG]; SOX2 [KEGG]; TBX3 [KEGG]

Intercellular roles and location: intracellular

Target: NANOGP1
Identifier: Q8N7R0
Protein name: Putative homeobox protein NANOG2